GLUD2 (Homo sapiens): relations recorded in HumanCyc
These relations were computed from reaction records, so a cited paper may support only one of the underlying steps.

GLUD2 catalyses a step that follows the step catalysed by IDH3A [PMID 429360, 3368458, 4336621, 8207021, 10601238, 11903050 and 8 more]; IDH3B [PMID 429360, 3368458, 4336621, 8207021, 10601238, 11903050 and 8 more]; IDH3G [PMID 429360, 3368458, 4336621, 8207021, 10601238, 11903050 and 8 more].
GLUD2 catalyses a step that precedes the step catalysed by ALDH18A1 [PMID 429360, 3368458, 8207021, 10037775, 11092761, 11903050 and 2 more].